receptor (part 2 of 2)
Organism: Homo sapiens
Source: OmniPath, functional category of intercellular communication

Members (4286):
1. OR10H1, OR10H2, OR10H3, OR10H4, OR10H5, OR10J1, OR10J3, OR10J4, OR10J5, OR10J6P, OR10K1, OR10K2, OR10P1, OR10Q1, OR10R2, OR10S1, OR10T2, OR10V1, OR10W1, OR10X1, OR10Z1, OR11A1, OR11G2, OR11H1, OR11H12, OR11H2, OR11H4, OR11H6, OR11H7, OR11L1, OR12D1, OR12D2, OR12D3, OR13A1, OR13C2, OR13C3, OR13C4, OR13C5, OR13C6P, OR13C7, OR13C8, OR13C9, OR13D1, OR13F1, OR13G1, OR13H1, OR13J1, OR14A16, OR14A2, OR14C36
2. OR14I1, OR14J1, OR14K1, OR14L1, OR1A1, OR1A2, OR1B1, OR1C1, OR1D2, OR1D4, OR1D5, OR1E1, OR1E2, OR1E3, OR1F1, OR1F12P, OR1F2P, OR1G1, OR1I1, OR1J1, OR1J2, OR1J4, OR1K1, OR1L1, OR1L3, OR1L4, OR1L6, OR1L8, OR1M1, OR1N1, OR1N2, OR1P1, OR1Q1, OR1S1, OR1S2, OR2A1, OR2A12, OR2A14, OR2A2, OR2A25, OR2A4, OR2A5, OR2A7, OR2AE1, OR2AG1, OR2AG2, OR2AJ1, OR2AK2, OR2AP1, OR2AT4
3. OR2B11, OR2B2, OR2B3, OR2B6, OR2B8, OR2C1, OR2C3, OR2D2, OR2D3, OR2F1, OR2F2, OR2G2, OR2G3, OR2G6, OR2H1, OR2H2, OR2I1, OR2J1, OR2J2, OR2J3, OR2K2, OR2L13, OR2L2, OR2L3, OR2L5, OR2L8, OR2M2, OR2M3, OR2M4, OR2M5, OR2M7, OR2S2, OR2T1, OR2T10, OR2T11, OR2T12, OR2T2, OR2T27, OR2T29, OR2T3, OR2T33, OR2T34, OR2T35, OR2T4, OR2T5, OR2T6, OR2T7, OR2T8, OR2V1, OR2V2
4. OR2W1, OR2W3, OR2W5P, OR2W6P, OR2Y1, OR2Z1, OR3A1, OR3A2, OR3A3, OR3A4P, OR4A15, OR4A16, OR4A47, OR4A4P, OR4A5, OR4A8, OR4B1, OR4C11, OR4C12, OR4C13, OR4C15, OR4C16, OR4C3, OR4C45, OR4C46, OR4C5, OR4C6, OR4D1, OR4D10, OR4D11, OR4D2, OR4D5, OR4D6, OR4D9, OR4E1, OR4E2, OR4F15, OR4F17, OR4F21, OR4F3, OR4F4, OR4F5, OR4F6, OR4K1, OR4K13, OR4K14, OR4K15, OR4K17, OR4K2, OR4K3
5. OR4K5, OR4L1, OR4M1, OR4M2, OR4M2B, OR4N2, OR4N4, OR4N4C, OR4N5, OR4P4, OR4Q2, OR4Q3, OR4S1, OR4S2, OR4X1, OR4X2, OR51A2, OR51A4, OR51A7, OR51B2, OR51B4, OR51B5, OR51B6, OR51C1, OR51D1, OR51E1, OR51E2, OR51F1, OR51F2, OR51G1, OR51G2, OR51H1, OR51I1, OR51I2, OR51J1, OR51L1, OR51M1, OR51Q1, OR51S1, OR51T1, OR51V1, OR52A1, OR52A4P, OR52A5, OR52B2, OR52B4, OR52B6, OR52D1, OR52E1, OR52E2
6. OR52E4, OR52E5, OR52E6, OR52E8, OR52H1, OR52I1, OR52I2, OR52J3, OR52K1, OR52K2, OR52L1, OR52L2P, OR52M1, OR52N1, OR52N2, OR52N4, OR52N5, OR52P1, OR52R1, OR52W1, OR52Z1P, OR56A1, OR56A3, OR56A4, OR56A5, OR56B1, OR56B2, OR56B4, OR5A1, OR5A2, OR5AC1, OR5AC2, OR5AK2, OR5AK3P, OR5AL1, OR5AN1, OR5AP2, OR5AR1, OR5AS1, OR5AU1, OR5B12, OR5B17, OR5B2, OR5B21, OR5B3, OR5BS1, OR5C1, OR5D13, OR5D14, OR5D16
7. OR5D18, OR5F1, OR5G3, OR5H1, OR5H14, OR5H15, OR5H2, OR5H6, OR5H8, OR5I1, OR5J2, OR5K1, OR5K2, OR5K3, OR5K4, OR5L1, OR5L2, OR5M1, OR5M10, OR5M11, OR5M3, OR5M8, OR5M9, OR5P2, OR5P3, OR5T1, OR5T2, OR5T3, OR5V1, OR5W2, OR6A2, OR6B1, OR6B2, OR6B3, OR6C1, OR6C2, OR6C3, OR6C4, OR6C6, OR6C65, OR6C68, OR6C70, OR6C74, OR6C75, OR6C76, OR6F1, OR6J1, OR6K2, OR6K3, OR6K6
8. OR6M1, OR6N1, OR6N2, OR6P1, OR6Q1, OR6S1, OR6T1, OR6V1, OR6X1, OR6Y1, OR7A10, OR7A17, OR7A2P, OR7A5, OR7C1, OR7C2, OR7D2, OR7D4, OR7E24, OR7G1, OR7G2, OR7G3, OR8A1, OR8B12, OR8B2, OR8B3, OR8B4, OR8B8, OR8D1, OR8D2, OR8D4, OR8G1, OR8G2P, OR8G3, OR8G5, OR8H1, OR8H2, OR8H3, OR8I2, OR8J1, OR8J2, OR8J3, OR8K1, OR8K3, OR8K5, OR8S1, OR8U1, OR8U3, OR8U8, OR8U9
9. OR9A1P, OR9A2, OR9A4, OR9G1, OR9G4, OR9G9, OR9H1, OR9I1, OR9K2, OR9Q1, OR9Q2, ORAI1, ORAI3, OSCAR, OSMR, OTULIN, OXER1, OXGR1, OXSR1, OXTR, P2RX1, P2RX2, P2RX3, P2RX4, P2RX5, P2RX6, P2RX7, P2RY1, P2RY10, P2RY11, P2RY12, P2RY13, P2RY14, P2RY2, P2RY4, P2RY6, P2RY8, P4HB, PADI1, PADI3, PADI4, PAFAH2, PAH, PAK1, PAK2, PAK3, PAK4, PAK5, PAK6, PANX1
10. PANX2, PANX3, PAQR3, PAQR4, PAQR5, PAQR6, PAQR7, PAQR8, PAQR9, PARD3, PARP1, PARP2, PARP3, PASK, PAWR, PBK, PBRM1, PC, PCCA, PCCB, PCDHA1, PCDHA10, PCDHA11, PCDHA12, PCDHA13, PCDHA2, PCDHA3, PCDHA4, PCDHA5, PCDHA6, PCDHA7, PCDHA8, PCDHA9, PCDHAC1, PCDHAC2, PCDHB1, PCDHB10, PCDHB11, PCDHB12, PCDHB13, PCDHB14, PCDHB15, PCDHB16, PCDHB2, PCDHB3, PCDHB4, PCDHB5, PCDHB6, PCDHB7, PCDHB8
11. PCDHB9, PCDHGA1, PCDHGA10, PCDHGA11, PCDHGA12, PCDHGA2, PCDHGA3, PCDHGA4, PCDHGA5, PCDHGA6, PCDHGA7, PCDHGA8, PCDHGA9, PCDHGB1, PCDHGB2, PCDHGB3, PCDHGB4, PCDHGB5, PCDHGB6, PCDHGB7, PCDHGC3, PCDHGC4, PCDHGC5, PCSK1, PCSK2, PCSK4, PCSK5, PCSK6, PCSK7, PCSK9, PDCD1, PDCD1LG2, PDE10A, PDE11A, PDE2A, PDE3A, PDE3B, PDE4A, PDE4B, PDE4C, PDE4D, PDE5A, PDE6A, PDE6B, PDE6C, PDE6D, PDE6G, PDE6H, PDE7A, PDE7B
12. PDE8A, PDE8B, PDE9A, PDGFB, PDGFC, PDGFRA, PDGFRB, PDGFRL, PDIA3, PDIK1L, PDK1, PDK2, PDK3, PDK4, PDPK1, PDPN, PDZD11, PEAR1, PECAM1, PEPD, PFKFB3, PGA5, PGAP6, PGC, PGLYRP1, PGR, PGRMC1, PGRMC2, PHF2, PHF8, PHIP, PHKG1, PHKG2, PI4K2A, PI4K2B, PI4KA, PI4KB, PIEZO1, PIEZO2, PIGR, PIK3C2A, PIK3C2B, PIK3C2G, PIK3C3, PIK3CA, PIK3CB, PIK3CD, PIK3CG, PIK3R1, PIK3R2
13. PIK3R3, PIK3R4, PIK3R5, PIK3R6, PIKFYVE, PILRA, PILRB, PIM1, PIM2, PIM3, PINK1, PIP4K2A, PIP4K2B, PIP4K2C, PIP5K1A, PIP5K1B, PIP5K1C, PISD, PITPNM3, PKD1, PKD1L2, PKD1L3, PKD2, PKD2L2, PKDCC, PKHD1, PKHD1L1, PKLR, PKM, PKMYT1, PKN1, PKN2, PKN3, PLA2G10, PLA2G12A, PLA2G1B, PLA2G2A, PLA2G2D, PLA2G2E, PLA2G2F, PLA2G3, PLA2G4A, PLA2G4B, PLA2G4C, PLA2G4D, PLA2G4E, PLA2G4F, PLA2G5, PLA2G6, PLA2G7
14. PLA2R1, PLAT, PLAU, PLAUR, PLCB1, PLCB2, PLCB3, PLCB4, PLCD1, PLCD3, PLCD4, PLCE1, PLCG1, PLCG2, PLCH1, PLCH2, PLCZ1, PLD1, PLD2, PLGRKT, PLK1, PLK2, PLK3, PLK4, PLPP1, PLPP2, PLPP3, PLPP6, PLSCR2, PLVAP, PLXDC2, PLXNA1, PLXNA2, PLXNA3, PLXNA4, PLXNB1, PLXNB2, PLXNB3, PLXNC1, PLXND1, PMP2, PMVK, PNCK, PNLIP, PNMT, PNP, PNPLA2, PODXL, PON1, PON2
15. PON3, PORCN, PPARA, PPARD, PPARG, PPAT, PPIA, PPM1D, PPME1, PRCP, PRDM2, PREP, PREPL, PRF1, PRKAA1, PRKAA2, PRKAB1, PRKAB2, PRKACA, PRKACB, PRKACG, PRKAG1, PRKAG2, PRKAG3, PRKAR1A, PRKAR1B, PRKAR2A, PRKAR2B, PRKCA, PRKCB, PRKCD, PRKCE, PRKCG, PRKCH, PRKCI, PRKCQ, PRKCZ, PRKD1, PRKD2, PRKD3, PRKDC, PRKG1, PRKG2, PRKX, PRKY, PRLHR, PRLR, PRMT1, PRMT2, PRMT3
16. PRMT5, PRMT6, PRMT7, PRMT8, PRMT9, PRNP, PROC, PROCR, PROKR1, PROKR2, PRPH, PRPH2, PRSS1, PRSS2, PRSS21, PRSS3, PRSS8, PRTG, PRTN3, PSEN1, PSEN2, PSKH1, PSKH2, PSMB1, PSMB2, PSMB5, PSMB6, PSMB8, PSMB9, PSMD14, PTAFR, PTCH1, PTCH2, PTCHD1, PTCHD3, PTCHD4, PTEN, PTGDR, PTGDR2, PTGDS, PTGER1, PTGER2, PTGER3, PTGER4, PTGES, PTGES2, PTGES3, PTGFR, PTGIR, PTGIS
17. PTGS1, PTGS2, PTH1R, PTH2R, PTK2, PTK2B, PTK6, PTK7, PTPN1, PTPN22, PTPRB, PTPRC, PTPRCAP, PTPRD, PTPRE, PTPRF, PTPRG, PTPRH, PTPRJ, PTPRK, PTPRM, PTPRN, PTPRN2, PTPRO, PTPRQ, PTPRR, PTPRS, PTPRT, PTPRU, PTPRZ1, PVR, PVRIG, PXDN, PXK, PYHIN1, QPCT, QRFPR, RAB27A, RACK1, RAET1G, RAF1, RALA, RAMP1, RAMP2, RAMP3, RAPGEF3, RAPGEF4, RARA, RARB, RARG
18. RASGRP1, RASSF8, RBBP9, RBP1, RBP2, RBP3, RBP4, RBP5, RBP7, RC3H2, RCE1, RDH8, RECK, RELL1, RELL2, RELT, REN, RET, RGMB, RGR, RGS1, RGS10, RGS11, RGS12, RGS13, RGS14, RGS16, RGS17, RGS18, RGS19, RGS2, RGS20, RGS21, RGS3, RGS4, RGS5, RGS6, RGS7, RGS7BP, RGS8, RGS9, RGS9BP, RHAG, RHBDF2, RHBDL2, RHBG, RHCG, RHO, RIGI, RIOK1
19. RIOK2, RIOK3, RIPK1, RIPK2, RIPK3, RIPK4, RLBP1, RLN3, RNF43, RNPEP, RNPEPL1, ROBO1, ROBO2, ROBO3, ROBO4, ROCK1, ROCK2, ROM1, ROR1, ROR2, RORA, RORC, ROS1, RPS6KA1, RPS6KA2, RPS6KA3, RPS6KA4, RPS6KA5, RPS6KA6, RPS6KB1, RPS6KB2, RPS6KC1, RPS6KL1, RPSA, RPSA2, RRH, RRM1, RRM2, RRM2B, RSKR, RSPO2, RTBDN, RTN4R, RTN4RL1, RTN4RL2, RTP1, RTP2, RTP4, RXFP1, RXFP2
20. RXFP3, RXFP4, RXRA, RXRB, RXRG, RYK, RYR1, RYR2, RYR3, S100A11, S1PR1, S1PR2, S1PR3, S1PR4, S1PR5, SAMD8, SBK1, SBK2, SBK3, SBSPON, SCARA5, SCARB1, SCARB2, SCARF1, SCARF2, SCD5, SCN11A, SCN1A, SCN2A, SCN2B, SCN3A, SCN9A, SCNN1A, SCNN1B, SCNN1D, SCNN1G, SCPEP1, SCTR, SCUBE1, SCUBE2, SCYL1, SCYL2, SDC1, SDC2, SDC3, SDK2, SELL, SELP, SEMA3B, SEMA3C
21. SEMA3D, SEMA3E, SEMA3G, SEMA4A, SEMA4B, SEMA4C, SEMA4D, SEMA4F, SEMA4G, SEMA5A, SEMA5B, SEMA6A, SEMA6B, SEMA6C, SEMA7A, SENP1, SENP6, SENP7, SENP8, SEPTIN2, SERPINC1, SETD1A, SETD1B, SETD2, SETD7, SETDB1, SETDB2, SEZ6L2, SFRP1, SFRP4, SFTPA1, SFTPA2, SFTPD, SFXN1, SFXN2, SFXN3, SFXN5, SGK1, SGK2, SGK3, SGMS1, SGMS2, SGPL1, SGPP1, SGPP2, SHH, SHISA6, SIGIRR, SIGLEC1, SIGLEC10
22. SIGLEC11, SIGLEC12, SIGLEC14, SIGLEC15, SIGLEC16, SIGLEC5, SIGLEC6, SIGLEC9, SIGLECL1, SIGMAR1, SIK1, SIK2, SIK3, SIRPA, SIRPB1, SIRPG, SIRT1, SIRT2, SIRT3, SIRT4, SIRT5, SIRT6, SIRT7, SLAMF1, SLAMF6, SLAMF7, SLAMF8, SLAMF9, SLC10A1, SLC10A2, SLC10A3, SLC10A4, SLC10A5, SLC10A6, SLC10A7, SLC11A1, SLC11A2, SLC12A1, SLC12A2, SLC12A3, SLC12A4, SLC12A5, SLC12A6, SLC12A7, SLC12A8, SLC12A9, SLC13A1, SLC13A2, SLC13A3, SLC13A4
23. SLC13A5, SLC14A1, SLC14A2, SLC15A1, SLC15A2, SLC15A3, SLC15A4, SLC16A1, SLC16A10, SLC16A11, SLC16A12, SLC16A13, SLC16A14, SLC16A3, SLC16A5, SLC16A6, SLC16A7, SLC16A8, SLC16A9, SLC17A1, SLC17A2, SLC17A3, SLC17A4, SLC17A5, SLC17A6, SLC17A8, SLC17A9, SLC18A1, SLC18B1, SLC19A1, SLC19A2, SLC19A3, SLC1A1, SLC1A2, SLC1A3, SLC1A4, SLC1A6, SLC1A7, SLC20A2, SLC22A1, SLC22A10, SLC22A11, SLC22A12, SLC22A13, SLC22A14, SLC22A15, SLC22A16, SLC22A17, SLC22A2, SLC22A20P
24. SLC22A23, SLC22A24, SLC22A25, SLC22A3, SLC22A31, SLC22A4, SLC22A5, SLC22A6, SLC22A7, SLC22A8, SLC22A9, SLC23A1, SLC23A2, SLC23A3, SLC24A1, SLC24A2, SLC24A3, SLC24A4, SLC24A5, SLC25A1, SLC25A10, SLC25A11, SLC25A12, SLC25A13, SLC25A14, SLC25A15, SLC25A16, SLC25A17, SLC25A18, SLC25A19, SLC25A2, SLC25A20, SLC25A21, SLC25A22, SLC25A23, SLC25A24, SLC25A25, SLC25A26, SLC25A27, SLC25A28, SLC25A29, SLC25A3, SLC25A30, SLC25A31, SLC25A32, SLC25A33, SLC25A34, SLC25A35, SLC25A36, SLC25A37
25. SLC25A38, SLC25A39, SLC25A4, SLC25A40, SLC25A41, SLC25A42, SLC25A43, SLC25A44, SLC25A45, SLC25A46, SLC25A47, SLC25A48, SLC25A5, SLC25A51, SLC25A52, SLC25A53, SLC25A6, SLC26A1, SLC26A10P, SLC26A11, SLC26A2, SLC26A3, SLC26A4, SLC26A5, SLC26A6, SLC26A7, SLC26A8, SLC26A9, SLC27A1, SLC27A2, SLC27A3, SLC27A4, SLC27A5, SLC27A6, SLC28A1, SLC28A2, SLC28A3, SLC29A1, SLC29A2, SLC29A3, SLC29A4, SLC2A1, SLC2A10, SLC2A11, SLC2A12, SLC2A13, SLC2A14, SLC2A3, SLC2A4, SLC2A5
26. SLC2A6, SLC2A7, SLC2A8, SLC2A9, SLC30A1, SLC30A10, SLC30A2, SLC30A3, SLC30A4, SLC30A5, SLC30A6, SLC30A7, SLC30A8, SLC30A9, SLC31A1, SLC31A2, SLC32A1, SLC33A1, SLC34A1, SLC34A2, SLC34A3, SLC35A1, SLC35A2, SLC35A3, SLC35A4, SLC35A5, SLC35B1, SLC35B2, SLC35B3, SLC35B4, SLC35C1, SLC35C2, SLC35D1, SLC35D2, SLC35D3, SLC35E1, SLC35E2A, SLC35E2B, SLC35E3, SLC35E4, SLC35F1, SLC35F2, SLC35F3, SLC35F4, SLC35F5, SLC35F6, SLC35G1, SLC35G2, SLC35G3, SLC35G4
27. SLC35G5, SLC35G6, SLC36A1, SLC36A2, SLC36A3, SLC36A4, SLC37A2, SLC37A3, SLC37A4, SLC38A1, SLC38A10, SLC38A11, SLC38A2, SLC38A3, SLC38A4, SLC38A5, SLC38A6, SLC38A7, SLC38A8, SLC38A9, SLC39A1, SLC39A10, SLC39A11, SLC39A12, SLC39A13, SLC39A14, SLC39A2, SLC39A3, SLC39A4, SLC39A5, SLC39A6, SLC39A7, SLC39A8, SLC39A9, SLC3A1, SLC3A2, SLC41A1, SLC41A2, SLC41A3, SLC43A1, SLC43A2, SLC43A3, SLC44A1, SLC44A2, SLC44A3, SLC44A4, SLC45A1, SLC45A2, SLC45A3, SLC45A4
28. SLC46A1, SLC46A2, SLC46A3, SLC47A1, SLC47A2, SLC48A1, SLC49A3, SLC49A4, SLC4A1, SLC4A10, SLC4A11, SLC4A2, SLC4A3, SLC4A4, SLC4A5, SLC4A7, SLC4A8, SLC4A9, SLC50A1, SLC51A, SLC51B, SLC52A1, SLC52A2, SLC52A3, SLC5A1, SLC5A10, SLC5A12, SLC5A2, SLC5A3, SLC5A4, SLC5A5, SLC5A6, SLC5A7, SLC5A8, SLC5A9, SLC66A1, SLC66A2, SLC66A3, SLC67A1, SLC6A1, SLC6A11, SLC6A12, SLC6A13, SLC6A14, SLC6A15, SLC6A16, SLC6A17, SLC6A18, SLC6A19, SLC6A2
29. SLC6A20, SLC6A3, SLC6A4, SLC6A5, SLC6A6, SLC6A7, SLC6A8, SLC6A9, SLC7A1, SLC7A10, SLC7A11, SLC7A13, SLC7A14, SLC7A2, SLC7A3, SLC7A4, SLC7A5, SLC7A6, SLC7A7, SLC7A8, SLC7A9, SLC8A1, SLC8A2, SLC8A3, SLC8B1, SLC9A1, SLC9A2, SLC9A3, SLC9A4, SLC9A5, SLC9A6, SLC9A7, SLC9A8, SLC9A9, SLC9B1, SLC9B2, SLC9C1, SLC9C2, SLCO1A2, SLCO1B1, SLCO1B3, SLCO1C1, SLCO2A1, SLCO2B1, SLCO3A1, SLCO4A1, SLCO4C1, SLCO5A1, SLCO6A1, SLITRK1
30. SLITRK2, SLITRK3, SLITRK4, SLITRK5, SLITRK6, SLK, SMAP1, SMARCA2, SMARCA4, SMG1, SMO, SMOC2, SMPD1, SMPD2, SMPD3, SMPD4, SMPDL3A, SMPDL3B, SMYD2, SNRK, SORCS1, SORCS2, SOS1, SP100, SP110, SP140, SP140L, SPEG, SPHK1, SPHK2, SPN, SPNS1, SPNS2, SPNS3, SPR, SPRN, SPTLC1, SPTLC2, SPTLC3, SPTSSA, SPTSSB, SQLE, SRC, SRD5A2, SRMS, SRPK1, SRPK2, SRPK3, SRPX, SSC4D
31. SSC5D, SSTR1, SSTR2, SSTR3, SSTR4, SSTR5, STAB1, STAB2, STAT3, STAT6, STING1, STK10, STK11, STK16, STK17A, STK17B, STK24, STK25, STK26, STK3, STK31, STK32A, STK32B, STK32C, STK33, STK35, STK36, STK38, STK38L, STK39, STK4, STK40, STKLD1, STRA6, STRADA, STRADB, STX1A, STX3, STX4, STYK1, SUCNR1, SULF1, SULF2, SUSD2, SUV39H1, SUV39H2, SV2B, SV2C, SYK, SYNJ1
32. SYNJ2, TAAR1, TAAR2, TAAR3P, TAAR5, TAAR6, TAAR8, TAAR9, TACR1, TACR2, TACR3, TACSTD2, TAF1, TAF1L, TAFA5, TAOK1, TAOK3, TAP1, TAP2, TAPT1, TARM1, TAS1R1, TAS1R2, TAS1R3, TAS2R1, TAS2R10, TAS2R13, TAS2R14, TAS2R16, TAS2R19, TAS2R2, TAS2R20, TAS2R3, TAS2R30, TAS2R31, TAS2R33, TAS2R36, TAS2R38, TAS2R39, TAS2R4, TAS2R40, TAS2R41, TAS2R42, TAS2R43, TAS2R45, TAS2R46, TAS2R5, TAS2R50, TAS2R60, TAS2R7
33. TAS2R8, TAS2R9, TASP1, TAT, TBCK, TBK1, TBXA2R, TBXAS1, TCIRG1, TDO2, TEC, TECTA, TECTB, TEK, TENM2, TENM4, TESK1, TESK2, TEX14, TF, TFG, TFR2, TFRC, TGFA, TGFB1, TGFBR1, TGFBR2, TGFBR3, TGM2, TH, THBD, THBS1, THRA, THRB, THY1, TIE1, TIGIT, TINAG, TIRAP, TLK1, TLK2, TLN1, TLR1, TLR10, TLR2, TLR3, TLR4, TLR5, TLR6, TLR7
34. TLR8, TLR9, TM2D1, TM4SF1, TM4SF4, TM4SF5, TM7SF2, TM7SF3, TMED10, TMED2, TMED5, TMEFF1, TMEM11, TMEM116, TMEM123, TMEM165, TMEM181, TMEM219, TMEM30A, TMEM52B, TMEM67, TMEM97, TMIGD2, TMIGD3, TMPRSS11D, TMPRSS15, TMPRSS2, TMPRSS3, TMPRSS4, TMPRSS5, TNF, TNFRSF10A, TNFRSF10B, TNFRSF10C, TNFRSF10D, TNFRSF11A, TNFRSF11B, TNFRSF12A, TNFRSF13B, TNFRSF13C, TNFRSF14, TNFRSF17, TNFRSF18, TNFRSF19, TNFRSF1A, TNFRSF1B, TNFRSF21, TNFRSF25, TNFRSF4, TNFRSF6B
35. TNFRSF8, TNFRSF9, TNFSF15, TNFSF9, TNIK, TNK1, TNK2, TNKS, TNKS2, TNNI3K, TOP1, TOP1MT, TOP2A, TP53RK, TPBG, TPCN1, TPCN2, TPH1, TPH2, TPO, TPP2, TPRA1, TPSAB1, TPSG1, TRA, TRAC, TRAF5, TRAJ3, TRAJ31, TRAJ42, TRAP1, TRAV1-1, TRAV1-2, TRAV10, TRAV12-1, TRAV12-2, TRAV12-3, TRAV13-1, TRAV13-2, TRAV14DV4, TRAV16, TRAV17, TRAV18, TRAV19, TRAV2, TRAV20, TRAV21, TRAV22, TRAV23DV6, TRAV24
36. TRAV25, TRAV26-1, TRAV26-2, TRAV27, TRAV29DV5, TRAV3, TRAV30, TRAV34, TRAV35, TRAV36DV7, TRAV38-1, TRAV38-2DV8, TRAV39, TRAV4, TRAV40, TRAV41, TRAV5, TRAV6, TRAV7, TRAV8-1, TRAV8-2, TRAV8-3, TRAV8-4, TRAV8-6, TRAV9-1, TRAV9-2, TRB, TRBC1, TRBC2, TRBD1, TRBJ1-1, TRBJ1-2, TRBJ1-3, TRBJ1-4, TRBJ1-5, TRBJ1-6, TRBJ2-1, TRBJ2-2, TRBJ2-3, TRBJ2-4, TRBJ2-5, TRBJ2-6, TRBJ2-7, TRBV10-1, TRBV10-2, TRBV10-3, TRBV11-1, TRBV11-2, TRBV11-3, TRBV12-3
37. TRBV12-4, TRBV12-5, TRBV13, TRBV14, TRBV16, TRBV17, TRBV18, TRBV19, TRBV2, TRBV20-1, TRBV23-1, TRBV24-1, TRBV25-1, TRBV27, TRBV28, TRBV29-1, TRBV3-1, TRBV30, TRBV4-1, TRBV4-2, TRBV4-3, TRBV5-1, TRBV5-3, TRBV5-4, TRBV5-5, TRBV5-6, TRBV5-7, TRBV5-8, TRBV6-1, TRBV6-2, TRBV6-3, TRBV6-4, TRBV6-5, TRBV6-6, TRBV6-7, TRBV6-8, TRBV6-9, TRBV7-1, TRBV7-2, TRBV7-3, TRBV7-4, TRBV7-6, TRBV7-7, TRBV7-8, TRBV7-9, TRBV9, TRDC, TRDD1, TRDJ1, TRDV1
38. TRDV2, TRDV3, TREM1, TREM2, TREML1, TREML2, TREML4, TRGC1, TRGC2, TRGJ1, TRGV1, TRGV10, TRGV11, TRGV2, TRGV3, TRGV4, TRGV5, TRGV8, TRGV9, TRHDE, TRHR, TRIB1, TRIB2, TRIB3, TRIL, TRIM21, TRIM24, TRIM28, TRIM33, TRIM38, TRIM66, TRIO, TRPA1, TRPC1, TRPC3, TRPC4, TRPC5, TRPC6, TRPC7, TRPM1, TRPM2, TRPM3, TRPM4, TRPM5, TRPM6, TRPM8, TRPV1, TRPV2, TRPV3, TRPV4
39. TRPV5, TRPV6, TRRAP, TSHR, TSPAN1, TSPAN10, TSPAN12, TSPAN13, TSPAN15, TSPAN16, TSPAN17, TSPAN18, TSPAN19, TSPAN2, TSPAN31, TSPAN32, TSPAN4, TSPAN6, TSPAN7, TSPAN8, TSPAN9, TSPEAR, TSPO, TSSK1B, TSSK2, TSSK3, TSSK4, TSSK6, TTBK1, TTBK2, TTK, TTN, TTR, TUB, TUBA1A, TUBA4A, TUBB, TUBB3, TUBB4B, TUBB8, TUSC3, TWF1, TWF2, TXK, TYK2, TYMS, TYR, TYRO3, UBQLN2, UCHL1
40. UCHL3, UCP1, UCP2, UCP3, UGCG, UGT1A1, UHMK1, ULBP1, ULBP2, ULK1, ULK2, ULK3, ULK4, UMOD, UNC119, UNC5A, UNC5B, UNC5C, UNC5CL, UNC5D, UPK1A, UPK1B, USP1, USP14, USP2, USP20, USP33, USP5, UTS2R, VANGL1, VANGL2, VASN, VCAM1, VDR, VEGFA, VIPR1, VIPR2, VKORC1, VLDLR, VN1R1, VN1R17P, VN1R2, VN1R3, VN1R4, VN1R5, VNN1, VPREB1, VRK1, VRK2, VRK3
41. VSIG10L, VSIR, VSTM1, VSTM2B, WDR5, WEE1, WEE2, WHR1, WIF1, WLS, WNK1, WNK2, WNK3, WNK4, WNT3A, WNT5A, WNT5B, WNT6, WSCD2, XCR1, XDH, XIAP, XPNPEP1, XPNPEP2, XPNPEP3, XPO1, XPR1, YES1, ZAP70, ZDHHC7, ZFYVE27, ZMYND11, ZMYND8, ZP2, ZP3, ZP4